Molybdenum
Sus scrofa, Comparative Toxicogenomics Database, MeSH D008982

Interactions in context:
- [sodium molybdate(VI) results in increased abundance of Molybdenum] which results in increased phosphorylation of AKT1 protein (PMID 39486568)
- [sodium molybdate(VI) results in increased abundance of Molybdenum] which results in decreased expression of HBEGF protein (PMID 39486568)
- [sodium molybdate(VI) results in increased abundance of Molybdenum] which results in decreased expression of ITGB3 protein (PMID 39486568)
- [sodium molybdate(VI) results in increased abundance of Molybdenum] which results in decreased expression of LIF protein (PMID 39486568)
- [sodium molybdate(VI) results in increased abundance of Molybdenum] which results in increased expression of MMP2 protein (PMID 39486568)
- [sodium molybdate(VI) results in increased abundance of Molybdenum] which affects the expression of MMP9 protein (PMID 39486568)
- [sodium molybdate(VI) results in increased abundance of Molybdenum] which results in increased phosphorylation of SMAD2 protein (PMID 39486568)
- [sodium molybdate(VI) results in increased abundance of Molybdenum] which affects the phosphorylation of SMAD3 protein (PMID 39486568)
- [sodium molybdate(VI) results in increased abundance of Molybdenum] which affects the expression of TGFB1 protein (PMID 39486568)
- [sodium molybdate(VI) results in increased abundance of Molybdenum] which results in increased expression of TIMP1 protein (PMID 39486568)
- [sodium molybdate(VI) results in increased abundance of Molybdenum] which results in decreased expression of TIMP2 protein (PMID 39486568)
- [sodium molybdate(VI) results in increased abundance of Molybdenum] which results in decreased expression of VEGFA protein (PMID 39486568)

Effects on cell and tissue processes:
- [sodium molybdate(VI) results in increased abundance of Molybdenum] which results in decreased apoptotic chromosome condensation, in Endometrium, Epithelial Cells, Cells, Cultured (PMID 39486568)
- [sodium molybdate(VI) results in increased abundance of Molybdenum] which results in decreased cell population proliferation, in Endometrium, Epithelial Cells, Cells, Cultured (PMID 39486568)
- [sodium molybdate(VI) results in increased abundance of Molybdenum] which affects cellular calcium ion homeostasis, in Endometrium, Epithelial Cells, Cells, Cultured, Intracellular Space (PMID 39486568)
- [[sodium molybdate(VI) results in increased abundance of Molybdenum] which affects cellular calcium ion homeostasis] which affects the abundance of Calcium, in Endometrium, Epithelial Cells, Cells, Cultured, Intracellular Space (PMID 39486568)
- [[sodium molybdate(VI) results in increased abundance of Molybdenum] which affects mitotic cell cycle process] which results in increased G0 to G1 transition, in Endometrium, Epithelial Cells, Cells, Cultured (PMID 39486568)
- [[sodium molybdate(VI) results in increased abundance of Molybdenum] which affects mitotic cell cycle process] which results in increased G2/M transition of mitotic cell cycle, in Endometrium, Epithelial Cells, Cells, Cultured (PMID 39486568)
- [[sodium molybdate(VI) results in increased abundance of Molybdenum] which affects regulation of mitochondrial membrane potential] which results in increased mitochondrial depolarization, in Endometrium, Epithelial Cells, Cells, Cultured, Mitochondria (PMID 39486568)
- [sodium molybdate(VI) results in increased abundance of Molybdenum] which results in increased mitochondrial depolarization, in Endometrium, Epithelial Cells, Cells, Cultured, Mitochondria (PMID 39486568)
- [sodium molybdate(VI) results in increased abundance of Molybdenum] which affects mitotic cell cycle process, in Endometrium, Epithelial Cells, Cells, Cultured (PMID 39486568)
- [[sodium molybdate(VI) results in increased abundance of Molybdenum] which affects mitotic cell cycle process] which results in decreased mitotic S phase, in Endometrium, Epithelial Cells, Cells, Cultured (PMID 39486568)
- [sodium molybdate(VI) results in increased abundance of Molybdenum] which affects regulation of mitochondrial membrane potential, in Endometrium, Epithelial Cells, Cells, Cultured, Mitochondria (PMID 39486568)
